RAD51 (RAD51 recombinase)
Homo sapiens, TRRUST v2

Content: regulatory links found by sentence-based text mining and checked by hand

Activated targets (1):
- SP1 (Sp1 transcription factor): PMID 18769160
